MetaCyc pathway: sphingolipid recycling and degradation (yeast)

13 reactions in ModelSEED biochemistry, ordered through shared intermediates.

1. rxn19282 | Phytoceramidase | H2O + Phytoceramides <=> Phytosphingosine + Carboxylates | EC 3.5.1.23
2. rxn21744 | PHS kinase | ATP + Phytosphingosine <=> ADP + H+ + phytosphingosine-1-P | EC 2.7.1.91; dG'0 -1.9 +/- 0.4 kcal/mol (eQuilibrator)
3. rxn26746 | phytospingosine-1-P phosphatase | H2O + phytosphingosine-1-P => Phosphate + Phytosphingosine | dG'0 -4.4 +/- 0.3 kcal/mol (eQuilibrator)
4. rxn42767 | unnamed reaction | H2O + IPC <=> H+ + Inositol 1-phosphate + Alpha-hydroxyphytoceramides
5. rxn45820 | unnamed reaction | H2O + Alpha-hydroxyphytoceramides <=> Phytosphingosine + 2-Hydroxy carboxylate
6. rxn42883 | unnamed reaction | H2O + H+ + CPD3DJ-82 <=> Sphinganine + Carboxylates
7. rxn02133 | ATP:sphinganine 1-phosphotransferase | ATP + Sphinganine <=> ADP + H+ + Sphinganine 1-phosphate | EC 2.7.1.91; dG'0 -1.9 +/- 0.4 kcal/mol (eQuilibrator)
8. rxn01783 | Sphinganine-1-phosphate pamlmitaldehyde-lyase | Sphinganine 1-phosphate <=> Phosphoethanolamine + Hexadecanal | EC 4.1.2.27; dG'0 1.1 +/- 0.4 kcal/mol (eQuilibrator)
9. rxn45556 | unnamed reaction | phytosphingosine-1-P <=> Phosphoethanolamine + 2-hydroxyhexadecanal | EC 4.1.2.27; dG'0 1.1 +/- 0.4 kcal/mol (eQuilibrator)
10. rxn45253 | unnamed reaction | H2O + M(IP)2C <=> H+ + Alpha-hydroxyphytoceramides + phosphoinositol-beta-mannoside-phosphoinositol
11. rxn48475 | unnamed reaction | H2O + MIPC <=> H+ + Alpha-hydroxyphytoceramides + D-mannosyl-1D-myo-inositol (1)-monophosphate
12. rxn04376 | 3-sn-phosphatidate phosphohydrolase | H2O + Sphinganine 1-phosphate => Phosphate + Sphinganine | EC 3.1.3.-, 3.1.3.4; dG'0 -4.4 +/- 0.3 kcal/mol (eQuilibrator)
13. rxn19467 | DHS-1-P phosphatase | H2O + Sphinganine 1-phosphate <=> Phosphate + DIHYDRO-SPHINGOSINE | EC 3.1.3.-

Classes: Fatty Acid and Lipid Degradation; Degradation/Utilization/Assimilation